Possible ways of protective action of MKs and MKT in signaling and metabolic pathways under oxidative stress and heavy physical exercise
Matrikines of Sea Cucumbers: Structure, Biological Activity and Mechanisms of Action. Aleksandr Popov, et al. Int J Mol Sci. 2024 Nov;25(22). PMC11594131, F5

Possible ways of protective action of MKs and MKT in signaling and metabolic pathways under oxidative stress and heavy physical exercise. Adapted from Ref. [34]. Abbreviations: AMP, 5′-adenosine monophosphate; ATP, 5′- adenosine triphosphate; AMPK, 5′-adenosine monophosphate-activated protein kinase; GSK, 3β-glycogen synthase kinase 3β; MKT, matrikines A. japonicus; mTOR, the mammalian target of rapamycin; NRF1, nuclear respiratory factor 1; parkin, ubiquitin ligase; PDH, pyruvate dehydrogenase; PDK4, pyruvate dehydrogenase lipoamide kinase isozyme 4; PGC-1α, peroxisome proliferator-activated receptor gamma coactivator 1-alpha; PI3K, phosphoinositide 3-kinase; PINK1, intimately involved with mitochondrial quality control by identifying damaged mitochondria and targeting specific mitochondria for degradation, PPARα, peroxisome proliferator-activated receptor; SIRT1, deacetylates transcription factors that contribute to cellular regulation (reaction to stressors, longevity)

Text mining of the figure suggests these Homo sapiens genes: SIRT1, NRF1, PPARA, MTOR, PDK4, PINK1
